Ortholog: Staphylococcus phage intron encoded nuclease
KEGG ortholog K27463

## Functional classification
* KEGG Orthology (KO) > Not Included in Pathway or Brite > Unclassified: genetic information processing > Viral proteins
